Chronic Circadian Rhythm Disturbance Accelerates Knee Cartilage Degeneration in Rats Accompanied by the Activation of the Canonical Wnt/Beta-Catenin Signaling Pathway
Chronic Circadian Rhythm Disturbance Accelerates Knee Cartilage Degeneration in Rats Accompanied by the Activation of the Canonical Wnt/β-Catenin Signaling Pathway. Xiaopeng Song, et al. Front Pharmacol. 2021;12:760988. PMC8632052, F5

Interaction between BMAL1 and Wnt/β-catenin. Some internal and external factors, such as mechanical injury, aging and CRD, can stimulate inflammation of the knee cartilage, and disrupt the cartilage clock and matrix metabolism.

Text mining of the figure suggests these Homo sapiens genes: CTNNB1, BMAL1, IL1B
